Pathway: L-tryptophan biosynthesis
Organism: Exiguobacterium sp. (strain ATCC BAA-1283 / AT1b)

Class: Amino-acid biosynthesis

Sub-pathway: L-tryptophan from chorismate
Step 4 of 5: Indole-3-glycerol phosphate synthase, gene trpC (EAT1b_1452), UniProt C4KZ66, EC 4.1.1.48
  1-(2-carboxyphenylamino)-1-deoxy-D-ribulose 5-phosphate + H(+) = (1S,2R)-1-C-(indol-3-yl)glycerol 3-phosphate + CO2 + H2O [RHEA:23476]
  Evidence for the pathway: by sequence model
